Unassigned in Shigella sonnei Ss046
Subsystem of iSSON_1240, a genome-scale metabolic model of Shigella sonnei Ss046. It holds 23 reactions and 30 genes.

reaction | equation | compartment | EC | gene rule | PMID
ACONIs: Aconitate isomerase (spontaneous) | Trans-Aconitate ⇌ Cis-Aconitate | cytosol | 5.3.3.7 | none (spontaneous) | -
ALPATE160pp: Apolipoprotein N-acyltransferase (phosphatidylethanolamine, periplasm) | Applipoprotein + Phosphatidylethanolamine (dihexadecanoyl, n-C16:0) → 2-Acyl-sn-glycero-3-phosphoethanolamine (n-C16:0) + Lipoprotein | periplasm | - | lnt and lpp | -
ALPATG160pp: Apolipoprotein N-acyltransferase (phosphatidylglycerol, periplasm) | Applipoprotein + Phosphatidylglycerol (dihexadecanoyl, n-C16:0) → 2-Acyl-sn-glycero-3-phosphoglycerol (n-C16:0) + Lipoprotein | periplasm | - | lnt and lpp | -
CAT: Catalase | 2 Hydrogen peroxide → 2 H2O + O2 | cytosol | 1.11.1.21, 1.11.1.6 | katE or katG | - Closed in the default model.
CBMKr: Carbamate kinase | ATP + CO2 + Ammonium ⇌ ADP + Carbamoyl phosphate + 2 H+ | cytosol | 2.7.2.2 | arcC or yahI or yqeA | -
DSBAO1: DsbA protein reoxidation reaction (aerobic) | Periplasmic protein disulfide isomerase I (reduced) [periplasm] + Ubiquinone-8 [cytosol] → Periplasmic protein disulfide isomerase I (oxidized) [periplasm] + Ubiquinol-8 [cytosol] | several | - | dsbA and dsbB | -
DSBAO2: DsbA protein reoxidation reaction (anaerobic) | Periplasmic protein disulfide isomerase I (reduced) [periplasm] + Menaquinone 8 [cytosol] → Periplasmic protein disulfide isomerase I (oxidized) [periplasm] + Menaquinol 8 [cytosol] | several | - | dsbA and dsbB | -
DSBCGT: DsbC:glutathione thiotransferase | Protein disulfide isomerase II (oxidized) + 2 Reduced glutathione → Protein disulfide isomerase II (reduced) + Oxidized glutathione | periplasm | - | dsbC | -
DSBDR: DsbD reductase | Fused thiol:disulfide interchange protein (oxidized) + Reduced thioredoxin → Fused thiol:disulfide interchange protein (reduced) + Oxidized thioredoxin | cytosol | - | (dsbD and trxC) or (dsbD and trxA) | -
DSBGGT: DsbG:glutathione thiotransferase | Periplasmic disulfide isomerase/thiol-disulphide oxidase (oxidized) + 2 Reduced glutathione → Periplasmic disulfide isomerase/thiol-disulphide oxidase (reduced) + Oxidized glutathione | periplasm | - | dsbG | -
CYANST: Cyanide sulfurtransferase | Hydrogen cyanide + Thiosulfate → H+ + Sulfite + Thiocyanate | cytosol | 2.8.1.1 | glpE | -
FLDR2: Flavodoxin reductase (NADPH) | 2 Flavodoxin semi oxidized + NADPH → 2 Flavodoxin reduced + H+ + NADP+ | cytosol | - | (fldA and fpr) or (fldB and fpr) | -
GRXR: Glutaredoxin reductase | Glutaredoxin (oxidized) + 2 Reduced glutathione → Glutaredoxin (reduced) + Oxidized glutathione | cytosol | 1.8.4.2 | grxB or grxC or ydhD or grxA | -
GTHPi_copy1: Glutathione peridoxase | 2 Reduced glutathione + Hydrogen peroxide → Oxidized glutathione + 2 H2O | cytosol | 1.11.1.9 | btuE | -
HCO3E: HCO3 equilibration reaction | CO2 + H2O ⇌ H+ + Bicarbonate | cytosol | 4.2.1.1 | yadF | -
OXAMTC: Oxamate transcarbamoylase | Oxalureate + Phosphate → Carbamoyl phosphate + Oxamate | cytosol | 2.1.3.5 | - | -
PPTHpp: Phosphonate hydrogenase (periplasm) | H2O + Phosphonate → Hydrogen + Phosphate | periplasm | - | phoA | -
SELNPS: Selenophosphate synthase | ATP + H2O + Selenide → AMP + Phosphate + Selenophosphate | cytosol | 2.7.9.3 | selD | -
SPODM: Superoxide dismutase | 2 H+ + 2 Superoxide anion → Hydrogen peroxide + O2 | cytosol | 1.15.1.1 | sodA or sodB | - Closed in the default model.
SPODMpp: Superoxide dismutase | 2 H+ + 2 Superoxide anion → Hydrogen peroxide + O2 | periplasm | 1.15.1.1 | sodC | - Closed in the default model.
URIC: Uricase | 2 H2O + O2 + Urate → Allantoin + CO2 + Hydrogen peroxide | cytosol | 1.7.3.3 | - | -
THIORDXi: Hydrogen peroxide reductase (thioredoxin) | Hydrogen peroxide + Reduced thioredoxin → 2 H2O + Oxidized thioredoxin | cytosol | 1.11.1.15, 1.11.1.16 | (bcp and trxA) or (bcp and trxC) or btuE | -
FLDR: Flavodoxin reductase (NADPH) | Flavodoxin (oxidized) - obsolete + H+ + NADPH → Flavodoxin (reduced) - obsolete + NADP+ | cytosol | 1.19.1.1 | (fldA and fpr) or (fldB and fpr) | -